EC 3.2.1.112: 2-deoxyglucosidase (BRENDA)

Protein in Mus musculus: P288 leukemia cells [Canellakis 1984]
Natural substrates and products in Mus musculus: H2O + a 2-deoxy-alpha-D-glucoside <=> 2-deoxy-D-glucose + an alcohol (physiological function is unknown, might contribute to regulation of glucose metabolism and synthesis of glycosylated macromolecules) [Canellakis 1984]
Substrates and products in Mus musculus: H2O + a 2-deoxy-alpha-D-glucoside <=> 2-deoxy-D-glucose + an alcohol [Canellakis 1984]; H2O + p-nitrophenyl-2-deoxy-alpha-D-glucoside -> 2-deoxy-D-glucose + p-nitrophenol [Canellakis 1984]; H2O + p-nitrophenyl-alpha-D-mannoside -> alpha-D-mannose + p-nitrophenol (poor substrate) [Canellakis 1984]; H2O + p-nitrophenyl-beta-N-acetyl-D-glucosaminoside -> beta-N-acetyl-D-glucosamine + p-nitrophenol [Canellakis 1984]
Inhibitors (-) in Mus musculus: D-mannono-1,5-lactone [Canellakis 1984]
KM in Mus musculus: 2 mM for p-nitrophenyl-2-deoxy-alpha-D-glucoside (pH 7, 37°C) [Canellakis 1984]
Specific activity in Mus musculus: 0.035 µmol/min/mg (partially purified enzyme, pH 7, 37°C) [Canellakis 1984]
pH optimum in Mus musculus: 6.5-8.5 (much lower activity with Tris than with HCl/KCl buffer) [Canellakis 1984]
pH range in Mus musculus: 4-10 (much lower activity with Tris than with HCl/KCl buffer) [Canellakis 1984]
Thermal stability in Mus musculus: 50 °C (stable for at least 5 min) [Canellakis 1984]; 60 °C (98% loss of activity within 5 min) [Canellakis 1984]
Stability in Mus musculus: all stages of purification can be stored at -20°C for 18 months with no loss of activity [Canellakis 1984]
Storage in Mus musculus: -20°C, 18 months, no loss of activity [Canellakis 1984]
Purification in Mus musculus: partial [Canellakis 1984]
Application in Mus musculus: medicine (potential target to increase effectiveness of 2-deoxy-D-glucose in chemotherapy and viral infections) [Canellakis 1984]

Protein in Rattus norvegicus: HTC cells and liver acetone powder [Canellakis 1984]
Natural substrates and products in Rattus norvegicus: H2O + a 2-deoxy-alpha-D-glucoside <=> 2-deoxy-D-glucose + an alcohol (physiological function is unknown, might contribute to regulation of glucose metabolism and synthesis of glycosylated macromolecules) [Canellakis 1984]
Substrates and products in Rattus norvegicus: H2O + a 2-deoxy-alpha-D-glucoside <=> 2-deoxy-D-glucose + an alcohol [Canellakis 1984]; H2O + p-nitrophenyl-2-deoxy-alpha-D-glucoside -> 2-deoxy-D-glucose + p-nitrophenol [Canellakis 1984]; H2O + p-nitrophenyl-alpha-D-glucoside -> alpha-D-glucose + p-nitrophenol (poor substrate) [Canellakis 1984]; H2O + p-nitrophenyl-alpha-D-mannoside -> alpha-D-mannose + p-nitrophenol (poor substrate) [Canellakis 1984]; H2O + p-nitrophenyl-beta-D-glucoside -> beta-D-glucose + p-nitrophenol (poor substrate) [Canellakis 1984]; H2O + p-nitrophenyl-beta-N-acetyl-D-glucosaminoside -> beta-N-acetyl-D-glucosamine + p-nitrophenol [Canellakis 1984]
Inhibitors (-) in Rattus norvegicus: D-mannono-1,5-lactone [Canellakis 1984]
Source tissue in Rattus norvegicus: liver [Canellakis 1984]
Purification in Rattus norvegicus: partial [Canellakis 1984]

References:
[Canellakis 1984] Canellakis, Z.N.; Bondy, P.K.; May, Jr., J.A.; Myers-Robfogel, M.K.; Sartorelli, A.C. Indentification of a glycosidase activity with apparent specificity for 2-deoxy-D-glucose in glycosidic linkage (1984), Eur. J. Biochem., 143, 159-163.